SRPRB: innate immunity interactions
Curated in InnateDB. Organism: Homo sapiens.

ADRB2 physically associates with SRPRB (physical association). coimmunoprecipitation, epithelial cell, embryonic kidney cell line, PMID 23798571